Glycine biosynthesis in Erythrobacter litoralis (strain HTCC2594)

Class: Amino-acid biosynthesis

Sub-pathway: glycine from L-serine
Step 1 of 1: Serine hydroxymethyltransferase, gene glyA (ELI_05650), UniProt Q2NAR9, EC 2.1.2.1
  (6R)-5,10-methylene-5,6,7,8-tetrahydrofolate + glycine + H2O = (6S)-5,6,7,8-tetrahydrofolate + L-serine [RHEA:15481]
  Cofactors: pyridoxal 5'-phosphate
  Location: Cytoplasm
  Function: Catalyzes the reversible interconversion of serine and glycine with tetrahydrofolate (THF) serving as the one-carbon carrier. This reaction serves as the major source of one-carbon groups required for the biosynthesis of purines, thymidylate, methionine, and other important biomolecules. Also exhibits THF-independent aldolase activity toward beta-hydroxyamino acids, producing glycine and aldehydes, via a retro-aldol mechanism.
  Evidence for the pathway: by sequence model
